Pathway: lipoprotein biosynthesis (signal peptide cleavage)
Organism: Vibrio cholerae serotype O1 (strain ATCC 39541 / Classical Ogawa 395 / O395)

Class: Protein modification

Member: Lipoprotein signal peptidase, gene lspA (VC0395_A0215), UniProt A5F8Z4, EC 3.4.23.36
  Release of signal peptides from bacterial membrane prolipoproteins. Hydrolyzes -Xaa-Yaa-Zaa-|-(S,diacylglyceryl)Cys-, in which Xaa is hydrophobic (preferably Leu), and Yaa (Ala or Ser) and Zaa (Gly or Ala) have small, neutral side chains.
  Location: Cell inner membrane; Multi-pass membrane protein
  Function: This protein specifically catalyzes the removal of signal peptides from prolipoproteins.
  Evidence for the pathway: by sequence model
